C1y-C1z:*-C1y:C1y+C1y+O1a-C1y+C1y+O1a; C8x-C1y:*-C1z:N4y+N5x-N1y+N1x; N5x-N1x:*-*:C8x+C8y-C1y+C8y
KEGG reaction class RC03420 (atom-type changes at the reaction centre, the different atoms and the matched atoms)

## Substrate-product pairs
GTP / (8S)-3',8-Cyclo-7,8-dihydroguanosine 5'-triphosphate

## Reactions
GTP + S-Adenosyl-L-methionine + Reduced acceptor <=> (8S)-3',8-Cyclo-7,8-dihydroguanosine 5'-triphosphate + 5'-Deoxyadenosine + L-Methionine + Acceptor (R09394)

## Pathways
Folate biosynthesis (rn00790)
Metabolic pathways (rn01100)
Biosynthesis of cofactors (rn01240)

## Orthologs
GTP 3',8-cyclase [EC:4.1.99.22] (K03639)
GTP 3',8-cyclase / cyclic pyranopterin monophosphate synthase [EC:4.1.99.22 4.6.1.17] (K20967)
